Causal activity model. Organism: Mus musculus.

1. activity of Mir9-2hg [PMID 30667104]
   is causally upstream of or within neurogenesis [PMID 30667104]

2. activity of Mir9-2hg [PMID 30667104]
   is causally upstream of or within gene expression [PMID 30667104]

3. activity of Mir9-2hg [PMID 30667104]
   is causally upstream of or within brain development [PMID 30667104]

Gene products: Mir9-2hg

Model: Mir9-2hg mouse PMID:30667104